Organism: Homo sapiens
Source: CollecTRI2
Regulator class: candidate transcription cofactor
Content: signed links from curated resources and from text mining of abstracts (ExTRI2); counts in brackets are statements of an increase or a decrease

Activated targets (11):
- LGR5 (leucine rich repeat containing G protein-coupled receptor 5): ExTRI2; PMID 28455968
- MYC (MYC proto-oncogene, bHLH transcription factor): ExTRI2; PMID 31831834
- VASP (vasodilator stimulated phosphoprotein): ExTRI2 (2 up, 0 down); PMID 31831834
- CSN2 (casein beta): ExTRI2; PMID 18452624
- CTNNB1 (catenin beta 1): ExTRI2 (7 up, 0 down); PMID 25847080, 18692936, 20137080, 21777508, 28035400, 28455968, 35499309, 23301094 and 3 more
- RELA (RELA proto-oncogene, NF-kB subunit): ExTRI2; PMID 25156800
- SMO (smoothened, frizzled class receptor): ExTRI2; PMID 36638332
- RHOA (ras homolog family member A): ExTRI2; PMID 35499309
- CCND1 (cyclin D1): ExTRI2 (2 up, 0 down); PMID 25847080, 31831834
- SOX2 (SRY-box transcription factor 2): ExTRI2; PMID 37147666
- CTNND1 (catenin delta 1): ExTRI2 (3 up, 0 down); PMID 25156800, 20572159

Repressed targets (2):
- IL6 (interleukin 6): ExTRI2; PMID 31884387
- TNF (tumor necrosis factor): ExTRI2 (1 up, 1 down); PMID 31884387, 35499309

Targets with no sign in the literature, given a positive sign by the database's default rules (2):
- AKT1 (AKT serine/threonine kinase 1): ExTRI2; PMID 21777508
- CYP19A1 (cytochrome P450 family 19 subfamily A member 1): ExTRI2; PMID 30479694

Regulator: DVL3 (dishevelled segment polarity protein 3)
